Pathway figure: Hyperosmotic Stress Induces Phosphorylation of CERT and Enhances Its Tethering throughout the Endoplasmic Reticulum
Paper: Hyperosmotic Stress Induces Phosphorylation of CERT and Enhances Its Tethering throughout the Endoplasmic Reticulum. Kentaro Shimasaki, et al. Int J Mol Sci. 2022 Apr;23(7):4025. PMC8999913, F6
Automatic matches of the figure's words to Homo sapiens gene names (unchecked): CERS2, SRM, CERS5

Caption: Schematic diagrams of CERT and the ceramide metabolism in response to hyperosmotic stress. (A) The enhanced ER-tethering of CERT via the S315-phosphorylation under hyperosmotic conditions. Under isosmotic conditions, a major population of CERT, multiply phosphorylated in the SRM, localizes to the ER or the cytosol, while a minor population of CERT, which is de/hypo-phosphorylated in the SRM, may localize at the ER–Golgi MCSs. Under hyperosmotic conditions, a majority of CERT are phosphorylated at the S315 residue with SRM-hyperphosphorylation resulting in enhancement of tethering to the ER, rather than localization at the ER–Golgi MCSs, via the increased binding of CERT to VAP-A. (B) A hypothetical model that may account for the increased VL-SM synthesis under hyperosmotic conditions in a CERT-independent manner. Ceramide synthesized in the ER is transported to the trans-Golgi, where SM synthase 1 (SMS1) locates, via a CERT-dependent (solid line) or -independent (dotted line) pathway. In wild-type HeLa cells under isosmotic conditions, long-chain ceramides (L-ceramides), which are mainly catalyzed by CERS5, are delivered from the ER to the distal Golgi regions preferentially via the CERT-dependent pathway, whereas very-long-chain ceramides (VL-ceramides), which are mainly catalyzed by CERS2, are presumably transported to the proximal or more broad Golgi regions via a CERT-independent pathway(s), of which the entity remains elusive. Under hyperosmotic conditions, the synthesis of VL-ceramides is enhanced, and therefore, a greater amount of VL-ceramides is delivered to the Golgi via the CERT-independent pathway, thereby enhancing the synthesis of VL-SM.
